Organism: Rattus norvegicus
Source: PhosphoSitePlus kinase-substrate dataset
Notation: residue and position, then seven residues on each side, with modifiable residues in lower case

Substrates (10):
- Bcl2 (BCL2, apoptosis regulator): S70 RDTAARTsPLRPLVA (in vivo)
- Bcl2l11 (Bcl2-like 11): S65 GPLAPPAsPGPFATR (in vivo and in vitro, human kinase); S65 GPLAPPAsPGPFATR (in vivo)
- Cacng2 (calcium voltage-gated channel auxiliary subunit gamma 2): T321 NTANRRTtPV_____ (in vitro, human kinase)
- Cebpa (CCAAT/enhancer binding protein alpha): S21 PMSSHLQsPPHAPSN (in vivo, human kinase)
- Kcnb1 (potassium voltage-gated channel subfamily B member 1): S799 EKNHFESsPLPTsPK (in vivo, human kinase); S804 ESsPLPTsPKFLRPN (in vitro, human kinase); S804 ESsPLPTsPKFLRPN (in vivo)
- Pxn (paxillin): S83 yAHQQPPsPSPIySS in Paxillin (in vivo, human kinase)
- Scn10a (sodium voltage-gated channel alpha subunit 10): S556 PRsPLPQsPNPGRRH (in vivo and in vitro, human kinase); S551 QTGPLPRsPLPQsPN (in vivo and in vitro, human kinase)
- Scn8a (sodium voltage-gated channel alpha subunit 8): S553 SLLSIPGsPFLSRHN in Na_trans_cytopl (in vitro, mouse kinase)
- Stmn1 (stathmin 1): S25 QAFELILsPRSKESV in Stathmin (in vitro, human kinase)
- Taok2 (TAO kinase 2): S1038 AAVPGPLsRSTSVAS (in vitro, human kinase)

Kinase: Mapk14 (mitogen activated protein kinase 14)
